Regulog: SO1703 - Shewanellaceae
Species: Shewanellaceae
Database: RegPrecise 3
Biological process: Multidrug resistance
Regulator family: TetR
Regulator type: Transcription factor
Regulation mode: repressor
Genomes: Shewanella sp MR-4 (4 genes); Shewanella sp MR-7 (4 genes); Shewanella sp ANA-3 (4 genes); Shewanella oneidensis MR-1 (2 genes); Shewanella denitrificans OS217 (3 genes); Shewanella putrefaciens CN-32 (4 genes); Shewanella loihica PV-4 (3 genes); Shewanella baltica OS155 (4 genes); Shewanella amazonensis SB2B (4 genes); Shewanella sp W3-18-1 (4 genes); Shewanella sediminis HAW-EB3 (3 genes)
Most common sites: TATTCATCAGTAGATGAATT, TATTCATCAATAGATGAATT, TATTCATCAGATGGGGAATT, AATTCCTCTACTGAGGAATT, TGTTCATCAAGAGAGGAATT, AATTCTTTAACTGAGGAATA

Regulated gene orthologs, most conserved first:
- SO1703 (Transcriptional regulator, TetR family): 11 of 11 genomes (Shewmr4_2576, Shewmr7_2643, Shewana3_2751, SO_1703, Sden_2204, Sputcn32_1419, Shew_3567, Sbal_1521, Sama_3590, Sputw3181_2681, Ssed_2917)
- SO1705 (hypothetical HlyD family secretion protein): 8 of 11 genomes (Shewmr4_2575, Shewmr7_2642, Shewana3_2750, SO_1705, Sputcn32_1420, Sbal_1522, Sama_3589, Sputw3181_2680)
- SO1706 (ABC-type multidrug transport system, ATPase component): 7 of 11 genomes (Shewmr4_2574, Shewmr7_2641, Shewana3_2749, Sputcn32_1421, Sbal_1523, Sama_3588, Sputw3181_2679)
- SO1707 (ABC transporter, permease protein, putative): 7 of 11 genomes (Shewmr4_2573, Shewmr7_2640, Shewana3_2748, Sputcn32_1422, Sbal_1524, Sama_3587, Sputw3181_2678)
- Shew_3566 (efflux transporter, RND family, MFP subunit): 3 of 11 genomes (Sden_2205, Shew_3566, Ssed_2916)
- Sden_2206 (Acriflavin resistance transporter, membrane protein): 3 of 11 genomes (Sden_2206, Shew_3565, Ssed_2915)
